Molecular mechanism of Wnt/Beta-catenin signaling pathway activation
Molecular Mechanism and Approach in Progression of Meningioma. Zhiwei Shao, et al. Front Oncol. 2020;10:538845. PMC7518150, F5

Molecular mechanism of Wnt/β-catenin signaling pathway activation.

Possible Homo sapiens genes, matched automatically to the figure's text: APC, LRP6, LRP5, CTNNB1, GSK3B
Possible Mus musculus genes, matched automatically to the figure's text: Apc, Lrp6, Lrp5, Ctnnb1, Gsk3b
